Reaction: Enzyme-Glutathionylspermidine complex (MNXM163374) + ATP (MNXM3) = Enzyme-ATP-Glutathionylspermidine complex (MNXM163802)
Not balanced or not checked.
Compounds:
- Enzyme-Glutathionylspermidine complex (MNXM163374; sabiorkM:29802)
- ATP (MNXM3; chebi:30616), C10H12N5O13P3, charge -4, SMILES NC1=NC=NC2=C1N=CN2[C@@H]1O[C@H](COP(=O)([O-])OP(=O)([O-])OP(=O)([O-])[O-])[C@@H](O)[C@H]1O
- Enzyme-ATP-Glutathionylspermidine complex (MNXM163802; sabiorkM:29801)

The same reaction in each source database:
- SABIO-RK: ATP + Enzyme-Glutathionylspermidine complex = Enzyme-ATP-Glutathionylspermidine complex

Names: trypanothione synthase
EC numbers: 6.3.1.9 (trypanothione synthase)
Source identifiers: SABIO-RK 14067
MetaNetX MNXR132595
